A compound

Properties:
- Formula: C27H44O4
- Exact mass: 432.3240
- Mol weight: 432.63

Classification:
- Phytochemical compounds > Terpenoids > Steroids > Spirostan

Name of this compound: Neogitogenin
KEGG compound C17003

Cross-references:
- PubChem: 96023488
- NIKKAJI: J8.842K
